Reaction: NADH (MNXM10) + 2 H(+) (MNXM1) + 2 O2 (MNXM735438) + protodeoxyviolaceinate (MNXM97268) = CO2 (MNXM13) + NAD(+) (MNXM8) + deoxyviolacein (MNXM98206) + 2 H2O (WATER)
Mass and charge balanced.
Compounds:
- NADH (MNXM10; chebi:57945), C21H27N7O14P2, charge -2, SMILES NC(=O)C1=CN([C@@H]2O[C@H](COP(=O)([O-])OP(=O)([O-])OC[C@H]3O[C@@H](N4C=NC5=C4N=CN=C5N)[C@H](O)[C@@H]3O)[C@@H](O)[C@H]2O)C=CC1
- H(+) (MNXM1; mnx:PROTON), H, charge 1, SMILES [H+]
- O2 (MNXM735438; chebi:15379), O2, charge 0, SMILES O=O
- protodeoxyviolaceinate (MNXM97268; chebi:90907), C21H14N3O2, charge -1, SMILES O=C([O-])C1=C(C2=CNC3=C2C=CC=C3)C=C(C2=CNC3=C2C=CC=C3)N1
- CO2 (MNXM13; chebi:16526), CO2, charge 0, SMILES O=C=O
- NAD(+) (MNXM8; chebi:57540), C21H26N7O14P2, charge -1, SMILES NC(=O)C1=CC=C[N+]([C@@H]2O[C@H](COP(=O)([O-])OP(=O)([O-])OC[C@H]3O[C@@H](N4C=NC5=C4N=CN=C5N)[C@H](O)[C@@H]3O)[C@@H](O)[C@H]2O)=C1
- deoxyviolacein (MNXM98206; chebi:131915), C20H13N3O2, charge 0, SMILES O=C1NC(C2=CNC3=C2C=CC=C3)=C/C1=C1\C(=O)NC2=C1C=CC=C2
- H2O (WATER; mnx:WATER), H2O, charge 0, SMILES [H]O[H]

The same reaction in each source database:
- Rhea: protodeoxyviolaceinate + NADH + 2 O2 + 2 H(+) = deoxyviolacein + CO2 + NAD(+) + 2 H2O

Names: violacein synthase
EC numbers: 1.14.13.224 (violacein synthase)
Source identifiers: Rhea 49736
MetaNetX MNXR169389
